Quetiapine H1-Antihistamine Immune Response Action Pathway (SMP0175112, PW176799)

Organism: Homo sapiens
Category: Metabolite Pathway / Drug Action

Description:
Quetiapine is an H1-antihistamine. H1-antihistamines interfere with the agonist action of histamine at the H1 receptor and are administered to attenuate inflammatory process in order to treat conditions such as allergic rhinitis, allergic conjunctivitis, and urticaria. H1-antihistamines act on H1 receptors in T-cells to inhibit the immune response, in blood vessels to constrict dilated blood vessels, and in smooth muscles of lungs and intestines to relax those muscles H1-antihistamines interfere with the agonist action of histamine at the H1 receptor and are administered to attenuate inflammatory process in order to treat conditions such as allergic rhinitis, allergic conjunctivitis, and urticaria. Reducing the activity of the NF-κB immune response transcription factor through the phospholipase C and the phosphatidylinositol (PIP2) signalling pathways also decreases antigen presentation and the expression of pro-inflammatory cytokines, cell adhesion molecules, and chemotactic factors. Furthermore, lowering calcium ion concentration leads to increased mast cell stability which reduces further histamine release. First-generation antihistamines readily cross the blood-brain barrier and cause sedation and other adverse central nervous system (CNS) effects (e.g. nervousness and insomnia). Second-generation antihistamines are more selective for H1-receptors of the peripheral nervous system (PNS) and do not cross the blood-brain barrier. Consequently, these newer drugs elicit fewer adverse drug reactions.

Proteins:
Nuclear factor NF-kappa-B p105 subunit (NFKB1, P19838); Inositol 1,4,5-trisphosphate receptor type 1 (ITPR1, Q14643); Protein kinase C alpha type (PRKCA, P17252); Voltage-dependent P/Q-type calcium channel subunit alpha-1A (CACNA1A, O00555); Voltage-dependent L-type calcium channel subunit beta-1 (CACNB1, Q02641); Voltage-dependent calcium channel subunit alpha-2/delta-2 (CACNA2D2, Q9NY47); Histamine H1 receptor (HRH1, P35367); Phospholipase

Genes in the diagram:
PRKCB, GNAQ, PLCB1

Compounds and other labels in the diagram:
Antigen; Calcium; diacylglycerol; Histamine; Inhibition; Inositol 1,4,5-trisphosphate; Phosphatidylinositol 4,5-bisphosphate; Protein; Quetiapine

References:
PMID 22035879, PMID 7913608, PMID 2174351, PMID 29126136, PMID 11118617, PMID 10760467, PMID 9628581, PMID 7945203, PMID 7852357, PMID 7500840, PMID 11176968, PMID 10049321, PMID 8898206, PMID 1385409, PMID 1309651, PMID 7916667, PMID 9880589, PMID 10766861